PPP5C (Homo sapiens): relations recorded in HumanCyc
The pairs below are inferred automatically from reactions and complexes. Any citations are for those, not for the pair itself.

PPP5C catalyses a step that precedes the step catalysed by GALNT1 [PMID 7592619, 8690719]; GALNT10; GALNT11; GALNT12; GALNT13; GALNT14; GALNT15; GALNT16; GALNT17; GALNT18; GALNT2; GALNT3; GALNT4; GALNT5; GALNT6; GALNT7; GALNT8; GALNT9; GALNTL6; OGT [PMID 2137449]; SELENOO [PMID 30270044].